# Nucleosome assembly protein (NAP)
Organism: Homo sapiens
Source: UniProt family, family

Members (21):
1. NAP1L1, NAP1L2, NAP1L3, NAP1L4, NAP1L5, NAP1L6P, SET, SETSIP, TSPY1, TSPY10, TSPY2, TSPY26P, TSPY3, TSPY4, TSPY8, TSPY9, TSPYL1, TSPYL2, TSPYL4, TSPYL5, TSPYL6